Curated chemical-gene interactions, Comparative Toxicogenomics Database
Organism: Homo sapiens

Interactions in context:
- [2-(3-(1,3-dicarboxypropyl)ureido)pentanedioic acid binds to Aminocaproic Acid binds to 1-(1,3-carboxypropyl)-4,7-carboxymethyl-1,4,7-triazacyclononane binds to the compound binds to bombesin (7-14) binds to Copper] inhibits the reaction [isospaglumic acid binds to FOLH1 protein] (PMID 24508213)
- [2-(3-(1,3-dicarboxypropyl)ureido)pentanedioic acid binds to Aminocaproic Acid binds to 1-(1,3-carboxypropyl)-4,7-carboxymethyl-1,4,7-triazacyclononane binds to the compound binds to bombesin (7-14) binds to Copper] inhibits the reaction [bombesin, Tyr(4)- binds to GRPR protein] (PMID 24508213)
- SLC5A8 protein results in increased transport of [the compound co-treated with Sodium] (PMID 15090606)

Compound: Valerates (MeSH D014631)
